Type: protein
Organism: Homo sapiens

Targets:
1. [this protein] is a component of SWI/SNF ACTL6B varian (complex). PMID 30397315
2. [this protein] is a component of SWI/SNF complex (complex). PMID 15627498

Regulator: ARID2
Identifier: Q68CP9
Protein name: AT-rich interactive domain-containing protein 2